Organism: Ralstonia
Source: RegPrecise 3
Regulator type: Transcription factor
Regulation mode: repressor
Genomes: Ralstonia eutropha H16 (8 genes); Ralstonia pickettii 12J (5 genes)
Most common sites: TCGTGAAACTGGTTTCACCG, TCCTGAAACCGGTTTCAAAA, AATTGGAACCGGTTCCATAA

Regulated gene orthologs, most conserved first:
- ptxS (2-ketogluconate utilization repressor PtxS, LacI family): 2 of 2 genomes (H16_B1806, Rpic_0693)
- kguE (Epimerase KguE): 2 of 2 genomes (H16_B1811, Rpic_0689)
- kguK (2-ketogluconate kinase EC=2.7.1.13): 2 of 2 genomes (H16_B1812, Rpic_0690)
- kguD (2-ketogluconate-6-phosphate reductase EC=1.1.1.43): 2 of 2 genomes (H16_B1813, Rpic_0692)
- kguS (Putative 2-ketogluconate ABC transporter, substrate-binding component): 1 of 2 genomes (H16_B1807)
- kguC (Putative 2-ketogluconate ABC transporter, permease component): 1 of 2 genomes (H16_B1808)
- kguB (Putative 2-ketogluconate ABC transporter, permease component): 1 of 2 genomes (H16_B1809)
- kguA (Putative 2-ketogluconate ABC transporter, ATPase component): 1 of 2 genomes (H16_B1810)
- kguT (2-ketogluconate transporter): 1 of 2 genomes (Rpic_0691)

Regulog: PtxS - Ralstonia
Biological process: 2-ketogluconate utilization
Effector: 2-keto-D-gluconate
Regulator family: LacI
